Reaction: 2-Oxoglutarate + Putrescine <-> H2O + L-Glutamate + 1-Pyrroline (SABIO-RK)
KEGG Reaction: R10064
Rhea Reaction: 12268 12269 12270 12271
MetaCyc Reaction: 2.6.1.82-RXN

Escherichia coli: putrescine aminotransferase (EC 2.6.1.82), patA (P42588). Source: A pathway for putrescine catabolism in Escherichia coli (PMID 3510672).
  - Putrescine + 2-Oxoglutarate => L-Glutamate + H2O + 1-Pyrroline
  values for mutant putrescine+, pH 7.2, 37.0 °C: Km(Putrescine) 2.25e-05 M